MICE (Homo sapiens): relations recorded in Comparative Toxicogenomics Database

MICE is affected by N-Nitrosopyrrolidine [PMID 32234424].